A compound

## Properties
  Formula: C4H6N2O3R2

## Reactions
  [Pyruvate kinase] phosphate + H2O <=> this compound + Orthophosphate (R03993, EC 3.1.3.49)

This compound is [Pyruvate kinase].
KEGG compound C02601

## Comment
  Generic compound in reaction hierarchy

## Cross-references
  CAS: 9001-59-6
  PubChem: 5589
